4-sulfomuconolactone hydrolase
Rhea reaction RHEA:33711

Enzyme classification: EC 3.1.1.92, 4-sulfomuconolactone hydrolase
Equation: 4-sulfomuconolactone + H2O = maleylacetate + sulfite + 2 H(+)
Left side:
- 4-sulfomuconolactone [(5-oxo-2-sulfonato-2,5-dihydrofuran-2-yl)acetate]: CHEBI:20479; formula C6H4O7S, charge -2; SMILES O=C([O-])CC1(S(=O)(=O)[O-])C=CC(=O)O1
- H2O [water]: CHEBI:15377; formula H2O, charge 0; SMILES O
Right side:
- maleylacetate: CHEBI:16468; formula C6H4O5, charge -2; SMILES O=C([O-])/C=C\C(=O)CC(=O)[O-]
- sulfite: CHEBI:17359; formula O3S, charge -2; SMILES O=S([O-])[O-]
- 2 x H(+) [hydron]: CHEBI:15378; formula H, charge 1; SMILES [H+]
Reaction SMILES (left to right): O=C([O-])CC1(S(=O)(=O)[O-])C=CC(=O)O1.[H]O[H]>>O=C([O-])/C=C\C(=O)CC(=O)[O-].O=S([O-])[O-].[H+].[H+]
Status: approved, chemically balanced.
Gene Ontology function: GO:0102998 4-sulfomuconolactone hydrolase activity
Cross-references: MetaCyc RXN-9733; KEGG R05420

Enzymes curated in Swiss-Prot (2 proteins, 2 organisms):
- Agrobacterium radiobacter: 4-sulfomuconolactone hydrolase (A6XIG7; experimental; PMID:17660282)
- Hydrogenophaga intermedia: 4-sulfomuconolactone hydrolase (A6XIG6; experimental; PMID:17660282)

Literature: PMID:17660282
